MNXR121918: RXN-7242.c

Reaction: 1D-myo-inositol 1,2,3,5,6-pentakisphosphate + H2O = 1D-myo-inositol 1,2,5,6-tetrakisphosphate + phosphate
Mass and charge balanced.
Compounds:
- 1D-myo-inositol 1,2,3,5,6-pentakisphosphate (MNXM733902; chebi:58747), C6H7O21P5, charge -10, SMILES O=P([O-])([O-])O[C@@H]1[C@H](OP(=O)([O-])[O-])[C@H](OP(=O)([O-])[O-])[C@@H](O)[C@H](OP(=O)([O-])[O-])[C@H]1OP(=O)([O-])[O-]
- H2O (WATER; mnx:WATER), H2O, charge 0, SMILES [H]O[H]
- 1D-myo-inositol 1,2,5,6-tetrakisphosphate (MNXM8504; chebi:195535), C6H8O18P4, charge -8, SMILES O=P([O-])([O-])O[C@H]1[C@H](OP(=O)([O-])[O-])[C@@H](OP(=O)([O-])[O-])[C@H](O)[C@@H](O)[C@H]1OP(=O)([O-])[O-]
- phosphate (MNXM9; chebi:43474), HO4P, charge -2, SMILES [H]OP(=O)([O-])[O-]
EC numbers: 3.1.3.62 (multiple inositol-polyphosphate phosphatase)

The same reaction in each source database:
- MetaCyc RXN-7242: D-myo-inositol (1,2,3,5,6) pentakisphosphate + H2O => D-myo-inositol (1,2,5,6) tetrakisphosphate + phosphate
- ModelSEED rxn24266 (RXN-7242.c): H2O + 1D-myo-inositol (1,2,3,5,6) pentakisphosphate = Phosphate + 1D-myo-inositol (1,2,5,6) tetrakisphosphate
